Caption: Mechanism of the BiCl3-Mediated Silyl-Prins Cyclization of Vinylsilyl Alcohols
Paper: Changing the Reaction Pathway of Silyl-Prins Cyclization by Switching the Lewis Acid: Application to the Synthesis of an Antinociceptive Compound. Carlos Díez-Poza, et al. J Org Chem. 2023 Jun 2;88(11):6776-6783. PMC10242753, S4
Pathway figure: The BiCl3-Mediated Silyl-Prins Cyclization of Vinylsilyl Alcohols
